NrtR regulon
Roseobacter sp. MED193, RegPrecise 3

Biological process: NAD biosynthesis
Effector: Adenosine diphosphate ribose
Regulator family: NrtR
Regulator locus tag: MED193_19424
Regulog: NrtR - Rhodobacterales
Regulator type: Transcription factor
Regulation mode: repressor
Size: 3 genes in 1 operons
Method: comparative genomics reconstruction; positions are relative to the first gene's start codon

Regulated operons:
- nrtR-nrtX-nrtY. Sites: TTATATCTAAATAGGTAATAA at -38 (score 6.4); TAATAACTAAATAGGATATAA at -23 (score 6.4). Genes: nrtR (MED193_19424): Nudix-related transcriptional regulator NrtR; nrtX (MED193_19429): NrtR-regulated hypothetical OrfX, Band 7 protein domain; nrtY (MED193_19434): NrtR-regulated hypothetical OrfY, PpnK-type ATP-NAD kinase domain.
